MetaCyc pathway: cyclohexane-1-carboxylate degradation (anaerobic)

3 reactions in ModelSEED biochemistry, ordered through shared intermediates.

1. rxn20702 | R281-RXN.c | H2O + ATP + CoA + Hexahydrobenzoic acid <=> 2 Phosphate + AMP + H+ + Cyclohexane-1-carboxyl-CoA | dG'0 -6.8 +/- 0.4 kcal/mol (eQuilibrator)
2. rxn20703 | R282-RXN.c | Cyclohexane-1-carboxyl-CoA + Acceptor <=> Cyclohex-1-ene-1-carboxyl-CoA + Donor-H2
3. rxn45019 | unnamed reaction | Cyclohexane-1-carboxyl-CoA + ETF-Oxidized <=> Cyclohex-1-ene-1-carboxyl-CoA + ETF-Reduced | EC 1.3.8.11

Classes: Carboxylate Degradation; Degradation/Utilization/Assimilation